Amphetamines
Homo sapiens, Comparative Toxicogenomics Database, MeSH D000662

Interactions in context:
- CNR1 polymorphism affects the susceptibility to Amphetamines (PMID 9106242)
- CYP2D6 protein results in increased metabolism of Amphetamines (PMID 10911933)
